Possible sex effects on aspects of the CR/Met R mechanistic pathways
Sex differences in the response to dietary restriction in rodents. Alice E Kane, et al. Curr Opin Physiol. 2018 Dec;6:28-34. PMC6588196, F1

Possible sex effects on aspects of the CR/Met R mechanistic pathways. CR and MetR exert their beneficial health and lifespan effects, at least in part, by modulating the nutrient sensing and aging pathways of mammalian target of rapamycin (mTOR), AMP-activated protein kinase (AMPK), sirtuins (SIRTs) and insulin-like growth factor 1 (IGF-1) or fibroblast growth factor 21 (FGF21). Activation (AMPK, SIRT, IGF-1) or inhibition (mTOR) of these pathways results in potential health benefits including increased glucose homeostasis, decreased body weight, decreased inflammation and increased mitochondrial function. There are possible differential modulations of these aging pathways and their associated health responses in males and females. Studies suggest that overall females may have a greater response to CR, with females having an increased response to mTOR inhibition or IGF-1/FGF21 activation, and greater inflammatory and mitochondrial health responses. Studies suggest that males may have an increased response to SIRT activation, and a greater decrease in bodyweight and increase in glucose homeostasis in response to CR. More studies are needed to clarify these potential sex differences. The male (♂) or female (♀) symbols indicate if there is a reported sexual dimorphism in response to the pathway or outcome, with the plus symbols (+) indicating the degree of the effect. The combination of the male (♂) or female (♀) symbol with the plus (+) symbols indicates the degree of the sex effect on the pathway or outcome, with ++ indicating a larger effect than +.

Automatic matches of the figure's words to Homo sapiens gene names (unchecked): MTOR, FGF21, IGF1
